Transport of calcium, P2RX
KEGG network element N01909, Homo sapiens
Type: Reference

[Definition]
ATP -> P2RX -> Ca2+

[Steps]
Step 1: ATP activates P2RX (P2RX1, P2RX2, P2RX3, P2RX4, P2RX5, P2RX6).
Step 2: P2RX leads to Ca2+ (Calcium cation).

[Metabolites]
ATP (C00002)
Calcium cation (C00076)

[Genes]
P2RX1; purinergic receptor P2X 1 (GeneID 5023)
P2RX2; purinergic receptor P2X 2 (GeneID 22953)
P2RX3; purinergic receptor P2X 3 (GeneID 5024)
P2RX4; purinergic receptor P2X 4 (GeneID 5025)
P2RX5; purinergic receptor P2X 5 (GeneID 5026)
P2RX6; purinergic receptor P2X 6 (GeneID 9127)

[Network maps]
Neuroactive ligand signaling (nt06544)

[Pathways]
Neuroactive ligand signaling (hsa04082)

[References]
Rassendren F and Audinat E. Purinergic signaling in epilepsy. J Neurosci Res 94:781-93 (2016) doi:10.1002/jnr.23770
Fischer W and Krugel U. P2Y receptors: focus on structural, pharmacological and functional aspects in the brain. Curr Med Chem 14:2429-55 (2007) doi:10.2174/092986707782023695
Huang Z et al. From purines to purinergic signalling: molecular functions and human diseases. Signal Transduct Target Ther 6:162 (2021) doi:10.1038/s41392-021-00553-z
